Pathway figure: Transport Proteins Enabling Plant Photorespiratory Metabolism
Paper: Transport Proteins Enabling Plant Photorespiratory Metabolism. Franziska Kuhnert, et al. Plants (Basel). 2021 May;10(5):880. PMC8146403, F1
Possible Homo sapiens genes, matched automatically to the figure's text: CAT, PXN, SHMT1
Possible Mus musculus genes, matched automatically to the figure's text: H20, Cat, Pxn, Shmt1

Caption: Simplified presentation of the plant PR metabolism. Oxygenation activity of Rubisco within the chloroplast results in the generation of one molecule of 3-PGA and 2-PG each. While 3-PGA is metabolized in the CB cycle, 2-PG is degraded by the PR metabolism. Within the chloroplast, 2-PG is dephosphorylated by 2-PG phosphatase (PGLP). Formed glycolate is exported from the chloroplast by PLGG1 and BASS6 and enters the peroxisome by a yet unidentified (?) translocator. Glycolate oxidase (GOX1/2) generates glyoxylate and H2O2. The latter one is converted by catalase (CAT) activity into O2 and H2O. The PR intermediate glyoxylate is aminated by glutamate:glyoxylate aminotransferase (GGAT1) to yield glycine. Glutamate serves as a donor for the amino group. The peroxisomal importer for this amino acid but also glycine is to date unknown. Glycine needs to be imported by an unknown translocator into the mitochondrion. Here, the concerted action of the multienzyme system glycine decarboxylase (GDC) and serine hydroxymethyltransferase (SHMT) results in release of CO2 and NH3 from one molecule of glycine but also conversion of another molecule of glycine into serine. The substrate(s) of the transporter À BOU DE SOUFFLE (BOU) are unclear. BOU is likely involved in mitochondrial glutamate transport and functionally linked with glycine-to-serine conversion. Export of serine from the mitochondrion is facilitated by an unknown transporter protein. This applies also to the import into the peroxisome. Serine is deaminated by serine:glyoxylate aminotransferase (SGAT1) to form hydroxypyruvate. For the subsequent reduction of this intermediate to glycerate, hydroxypyruvate reductase 1 (HPR1) depends on NADH, which is provided by the oxidation of OAA into malate. NAD+ is basically imported into peroxisome by the peroxisomal NAD carrier PXN. Glycerate leaves the peroxisome by an unknown mechanism and imported into the chloroplast by PLGG1. The concluding step in the PR pathway is the phosphorylation of glycerate and formation of 3-PGA by glycerate kinase (GLYK). 3-PGA enters the CB cycle. The dicarboxylate translocators DiT1 and Dit2.1 function as two-translocator system for the refixation of NH4+ in the chloroplast by the GS/FdGOGAT system. Further details are given in the main body.
